YNCP0007C (SGD:S000006528)
GO-CAM causal activity model. Organism: Saccharomyces cerevisiae S288C.

Annotated activities:
- YNCP0007C acts in translational elongation [curator inference: PMID 9023104]
- YNCP0007C has triplet codon-amino acid adaptor activity [match to sequence model: PMID 9023104]
Other statements:
- YNCP0007C (located in cytosol) [curator inference: PMID 9023104]